Caption: Proline metabolic pathways in higher plants. In the biosynthesis pathway, ornithine and glutamate can be converted to glutamate-γ-semialdehyde (GSA) by ornithine-δ-aminotransferase (OAT) and 1Δ-pyrroline-5-carboxylate (P5C) synthetase (P5CS), respectively. GSA can then spontaneously cyclize to P5C by losing one molecule of H2O. P5C is the substrate for P5C reductase (P5CR), which catalyzes the last step in proline synthesis. In the catabolic pathway, proline dehydrogenase (PRODH) and P5C dehydrogenase (P5CDH) catalyze the oxidation of proline to glutamate. Electrons from reduced flavin (FADH2) are transferred to the respiratory electron transport chain to regenerate oxidized flavin (FAD) and complete the PRODH catalytic cycle. Glutamate dehydrogenase (GDH) interconverts glutamate and α-ketoglutarate, which enters the tricarboxylic acid cycle. Higher plants harbor two isoforms of P5CS and PRODH.
Paper: Connecting proline metabolism and signaling pathways in plant senescence. Lu Zhang, et al. Front Plant Sci. 2015;6:552. PMC4544304, F1
Pathway figure: Proline metabolic pathways in higher plants
